Pathway figure: Salvage pathway for NAD+
Paper: A Key Enzyme of the NAD+ Salvage Pathway in Thermus thermophilus: Characterization of Nicotinamidase and the Impact of Its Gene Deletion at High Temperatures. Hironori Taniguchi, et al. J Bacteriol. 2017 Sep 1;199(17):e00359-17. PMC5553036, FIG 1

Caption: Salvage pathway for NAD+. The moieties used for the salvage synthesis of NAD+ are represented with different colors (pyridine, yellow; ribose, green; amino group, red). The de novo biosynthesis pathway for NAD+ is also shown with dashed lines. NAD, NAD+; NAM, nicotinamide; NA, nicotinate; ADPR, ADP-ribose; R5P, ribose 5-phosphate; PRPP, phosphoribosyl diphosphate; NaMN, nicotinate mononucleotide; NaAD, nicotinate adenine dinucleotide; QA, quinolinate; NAMase, nicotinamidase; NaMAT, nicotinate mononucleotide adenylyltransferase; NaPRT, nicotinate phosphoribosyltransferase; ADPRP, ADPR pyrophosphatase; RPK, ribose-phosphate pyrophosphokinase; NADS, NAD+ synthase.
